Pathway figure: Signaling Logic of Activity-Triggered Dendritic Protein Synthesis
Paper: Signaling Logic of Activity-Triggered Dendritic Protein Synthesis: An mTOR Gate But Not a Feedback Switch. Pragati Jain, et al. PLoS Comput Biol. 2009 Feb;5(2):e1000287. PMC2647780, Figure 1
Text mining of the figure suggests these Homo sapiens genes: BDNF, RHEB, EIF4E, EEF2

Caption: Inputs are located at the top. The primary input to the pathway is BDNF. We use Ca2+ influx as a surrogate for glutamate input, and AKT activation as equivalent to input from the mGluR5 pathway, since it is still incompletely understood. Dashed arrows represent such virtual inputs. Regular arrows represent positive interactions and T-s represent inhibitory inputs. The various modules in the model are represented as gray blocks, and their names are in rotated text.
